Type: complex
Organism: Homo sapiens

Curated causal relations that act on it:
1. NIPBL (Nipped-B-like protein) up-regulates the activity of [this complex] by binding.
  Evidence (PMID 28914604; Homo sapiens): Scc2 (Nipbl) stimulates cohesin's ABC-like ATPase and is essential for loading cohesin onto chromosomes. However, it is possible that the stimulation of cohesin's ATPase by Scc2 also has a post-loading function, for example driving loop extrusion. Using fluorescence recovery after photobleaching (FRAP) and single-molecule tracking in human cells, we show that Scc2 binds dynamically to chromatin, principally through an association with cohesin.
2. SGO1 (Shugoshin 1) stabilizes [this complex] by binding.
  Evidence (PMID 24055156; Homo sapiens, HeLa cell): The complex between shugoshin and protein phosphatase 2A (Sgo1-PP2A) localizes to centromeres in mitosis, binds to cohesin in a reaction requiring Cdk-dependent phosphorylation of Sgo1, dephosphorylates cohesin-bound sororin, and protects a centromeric pool of cohesin from mitotic kinases and the cohesin inhibitor Wapl.
3. TERB2 (Telomere repeats-binding bouquet formation protein 2) up-regulates the activity of [this complex] by relocalization; acting in TTM complex.
  Evidence (PMID 27025256): Terb1 and Sun1 are two key proteins linking the meiotic telomeres to the NE. Terb1 participates in telomere fortification by recruiting cohesins to the site
4. TTM complex (complex: MAJIN, TERB1, TERB2) up-regulates the activity of [this complex] by relocalization.
  Evidence (PMID 27025256): Terb1 and Sun1 are two key proteins linking the meiotic telomeres to the NE. Terb1 participates in telomere fortification by recruiting cohesins to the site
5. WAPL (Wings apart-like protein homolog) down-regulates the activity of [this complex].
  Evidence (PMID 17113138; Homo sapiens, HeLa cell): We show that human Wapl interacts with cohesin throughout the cell cycle via cohesin's Scc1 and SA1/SA2 subunits and that Wapl forms a subcomplex with Pds5A These results indicate that Wapl is required for the release of cohesin from both interphase chromatin and mitotic chromosomes, perhaps by facilitating opening of the cohesin ring or by modulating direct interactions between cohesin and DNA.
6. RAD21 (Double-strand-break repair protein rad21 homolog) is a component of [this complex].
  Evidence (PMID 28430577): Cohesin is an evolutionarily conserved complex composed of four core proteins (SMC1A, SMC3, RAD21 and either STAG2 or STAG1) that form a ring-shaped structure able to encircle chromatin
7. SMC1A (Structural maintenance of chromosomes protein 1A) is a component of [this complex].
  Evidence (PMID 28430577): Cohesin is an evolutionarily conserved complex composed of four core proteins (SMC1A, SMC3, RAD21 and either STAG2 or STAG1) that form a ring-shaped structure able to encircle chromatin
8. SMC3 (Structural maintenance of chromosomes protein 3) is a component of [this complex].
  Evidence (PMID 28430577): Cohesin is an evolutionarily conserved complex composed of four core proteins (SMC1A, SMC3, RAD21 and either STAG2 or STAG1) that form a ring-shaped structure able to encircle chromatin
9. STAG (protein family: STAG2, STAG1, STAG3) is a component of [this complex].
  Evidence (PMID 28430577): Cohesin is an evolutionarily conserved complex composed of four core proteins (SMC1A, SMC3, RAD21 and either STAG2 or STAG1) that form a ring-shaped structure able to encircle chromatin
10. STAG1 (Cohesin subunit SA-1) is a component of [this complex].
  Evidence (PMID 26220997; Drosophila melanogaster): Integrator is a metazoan-specific multisubunit, multifunctional protein complex composed of 14 subunits named Int1–Int14 (Integrator subunits)

Regulated entity: Cohesin complex
Identifier: SIGNOR-C304
Members: RAD21, SMC1A, STAG1, SMC3, STAG